Organism: Mus musculus

Receptors in cell-cell communication lists:
Calcr (Calcitonin receptor): listed by Baccin 2020, Cain 2020, CellTalkDB, ConnectomeDB2025, LIANA mouse consensus, NicheNet v1, OmniPath ligrecextra, Skelly 2018; inferred from the human pair; stimulation; secreted ligand; curators' verdict: not expressed; PMID 12529937, 10342886, 16531504, 25409149, 9487987, 24169554, 37537379
Ramp1 (Receptor activity-modifying protein 1): listed by Baccin 2020, Cain 2020, ConnectomeDB2025, Ding 2016, LIANA mouse consensus, NicheNet v1, OmniPath ligrecextra, Skelly 2018; inferred from the human pair; predicted; stimulation; secreted ligand; curators' verdict: not expressed; PMID 10385705, 24169554
Ramp2 (Receptor activity-modifying protein 2): listed by Baccin 2020, Cain 2020, Ding 2016, LIANA mouse consensus, NicheNet v1, OmniPath ligrecextra, Skelly 2018; predicted; stimulation; secreted ligand; curators' verdict: not expressed; PMID 16531504, 24169554
Ramp3 (Receptor activity-modifying protein 3): listed by Cain 2020, CellTalkDB, ConnectomeDB2025, LIANA mouse consensus, NicheNet v1, OmniPath ligrecextra, Skelly 2018; inferred from the human pair; predicted; stimulation; PMID 25409149, 37537379, 24169554
Adrb2 (Beta-2 adrenergic receptor): listed by LIANA mouse consensus, NicheNet v1, OmniPath ligrecextra; predicted; PMID 32196115
Adrb3 (Beta-3 adrenergic receptor): listed by LIANA mouse consensus, NicheNet v1, OmniPath ligrecextra; predicted; PMID 32196115
Calcrl (Calcitonin gene-related peptide type 1 receptor): listed by LIANA mouse consensus, NicheNet v1, OmniPath ligrecextra; predicted
Gpr20 (G protein-coupled receptor 20): listed by LIANA mouse consensus, NicheNet v1, OmniPath ligrecextra; predicted; PMID 32196115
Pth1r (Parathyroid hormone/parathyroid hormone-related peptide receptor): listed by LIANA mouse consensus, NicheNet v1, OmniPath ligrecextra; predicted; PMID 32196115
Tshr (Thyrotropin receptor): listed by LIANA mouse consensus, NicheNet v1, OmniPath ligrecextra; predicted; PMID 32196115
Vipr1 (Vasoactive intestinal polypeptide receptor 1): listed by LIANA mouse consensus, NicheNet v1, OmniPath ligrecextra; predicted; PMID 32196115
Adcyap1r1 (Pituitary adenylate cyclase-activating polypeptide type I receptor): listed by LIANA mouse consensus, NicheNet v1; predicted
Gpr84 (G protein-coupled receptor 84): listed by LIANA mouse consensus, NicheNet v1; predicted
A0A0R4J100: listed by OmniPath ligrecextra; PMID 32196115
Adora2a (Adenosine receptor A2a): listed by NicheNet v1; predicted
Adora2b (Adenosine receptor A2b): listed by NicheNet v1; predicted
Adrb1 (Beta-1 adrenergic receptor): listed by NicheNet v1; predicted
Avpr2 (Vasopressin V2 receptor): listed by NicheNet v1; predicted
Calcr+Ramp1: listed by CellChatDB v2; [this ligand] signalling; secreted signaling; PMID 28149534
Calcr+Ramp2: listed by CellChatDB v2; [this ligand] signalling; secreted signaling; PMID 28149534
Calcr+Ramp3: listed by CellChatDB v2; [this ligand] signalling; secreted signaling; PMID 28149534
Crhr1 (Corticotropin-releasing hormone receptor 1): listed by NicheNet v1; predicted
Crhr2 (Corticotropin-releasing hormone receptor 2): listed by NicheNet v1; predicted
Drd1 (Dopamine receptor D1): listed by NicheNet v1; predicted
Drd5 (Dopamine receptor D5): listed by NicheNet v1; predicted
Fshr (Follicle-stimulating hormone receptor): listed by NicheNet v1; predicted
Gcgr (Glucagon receptor): listed by NicheNet v1; predicted
Ghrhr (Growth hormone-releasing hormone receptor): listed by NicheNet v1; predicted
Gipr (Gastric inhibitory polypeptide receptor): listed by NicheNet v1; predicted
Glp1r (Glucagon-like peptide 1 receptor): listed by NicheNet v1; predicted
Glp2r (Glucagon-like peptide 2 receptor): listed by NicheNet v1; predicted
Gpbar1 (G protein-coupled bile acid receptor 1): listed by NicheNet v1; predicted
Gpr15 (G protein-coupled receptor 15): listed by NicheNet v1; predicted
Gpr150 (Probable G protein-coupled receptor 150): listed by NicheNet v1; predicted
Gpr176 (G protein-coupled receptor 176): listed by NicheNet v1; predicted
Gpr25 (C-X-C chemokine receptor GPR25): listed by NicheNet v1; predicted
Gpr27 (Probable G protein-coupled receptor 27): listed by NicheNet v1; predicted
Gpr45 (Protein carrier GPR45): listed by NicheNet v1; predicted
Gpr83 (G protein-coupled receptor 83): listed by NicheNet v1; predicted
Hrh2 (Histamine H2 receptor): listed by NicheNet v1; predicted
Htr4 (5-hydroxytryptamine receptor 4): listed by NicheNet v1; predicted
Htr6 (5-hydroxytryptamine receptor 6): listed by NicheNet v1; predicted
Htr7 (5-hydroxytryptamine receptor 7): listed by NicheNet v1; predicted
Lhcgr (Lutropin-choriogonadotropic hormone receptor): listed by NicheNet v1; predicted
Mc1r (Melanocyte-stimulating hormone receptor): listed by NicheNet v1; predicted
Mc2r (Adrenocorticotropic hormone receptor): listed by NicheNet v1; predicted
Mc3r (Melanocortin receptor 3): listed by NicheNet v1; predicted
Mc4r (Melanocortin receptor 4): listed by NicheNet v1; predicted
Mc5r (Melanocortin receptor 5): listed by NicheNet v1; predicted
Npsr1 (Neuropeptide S receptor): listed by NicheNet v1; predicted
Ptgdr (Prostaglandin D2 receptor): listed by NicheNet v1; predicted
Ptger2 (Prostaglandin E2 receptor EP2 subtype): listed by NicheNet v1; predicted
Ptger4 (Prostaglandin E2 receptor EP4 subtype): listed by NicheNet v1; predicted
Ptgir (Prostacyclin receptor): listed by NicheNet v1; predicted
Pth2r (Parathyroid hormone 2 receptor): listed by NicheNet v1; predicted
Rxfp1 (Relaxin receptor 1): listed by NicheNet v1; predicted
Rxfp2 (Relaxin receptor 2): listed by NicheNet v1; predicted
Sctr (Secretin receptor): listed by NicheNet v1; predicted
Taar1 (Trace amine-associated receptor 1): listed by NicheNet v1; predicted
Vipr2 (Vasoactive intestinal polypeptide receptor 2): listed by NicheNet v1; predicted

Ligand: Iapp
Protein name: Islet amyloid polypeptide